Decoding the molecular mechanism via systems biology-based insights into neoschaftoside from Ailanthus altissima targeting lung cancer
Decoding the molecular mechanism via systems biology-based insights into neoschaftoside from Ailanthus altissima targeting lung cancer. Sachin Gudasi, et al. Sci Rep. 2026;16(NA). PMC12835012, F7

Network construction between compounds, targets, and signaling pathways

Automatic matches of the figure's words to Homo sapiens gene names (unchecked): IKBKB, GSK3B, TNF, CASP9, FLT3, MMP1, ALK, MAP2K1, CCNE1, BRAF, CASP3, EGFR, PLAU, PPARG, JUN, MMP9, RAF1, AR, PRKCA, PTGS2, CSF1R, ERBB2, PIK3R1, STAT3, CHUK, KDR, RARA, MPO, MMP7, HSP90AA1, VHL, PIK3CB, MTOR, WEE1, JAK3, TP53, NCOR1, MMP2, ESR1, ELANE, TLR4, PRKACA, CASP8, RXRA, MCL1, EP300, MDM2, RPS6KB1, CDC25A, PARP1, SRC, PIK3CG, RARB, SMO, BCL2, SERPINE1, SHH, MAPK14, HIF1A, XIAP, MAP2K2, CCNA2, ESR2, PIK3CA, JAK1, RIPK1, MMP3, CHEK1, CREBBP, CDC25C, PTPN11, PTK2, NTRK1, HDAC9, AKT1, HMOX1, HDAC1, PDGFRB, CDK2, PIK3CD, JAK2, EPHA2, DAPK1, ERBB4, BCL2L1, CCND3, PLCG1, KIT, PLA2G2A, PRKDC, MAP2K4, CTSD, RET, PCNA, CCND1, CDK4, CDK6, RELA, FGF2, IL2, NFE2L2, PDGFRA, CDK1, ABL1, PLK1, CTNNB1, AXL, TERT, NOS2, CTSB
